Curated chemical-gene interactions, Comparative Toxicogenomics Database
Organism: Danio rerio

The compound results in increased activity of protein:
- esr1 (PMID 29738667)

Effects on cell and tissue processes:
- the compound results in increased positive regulation of intracellular estrogen receptor signaling pathway, in Fetal Heart, Truncus Arteriosus (PMID 29738667)
- the compound results in increased positive regulation of intracellular estrogen receptor signaling pathway, in Fetal Heart, Heart Valves (PMID 29738667)
- the compound results in increased positive regulation of intracellular estrogen receptor signaling pathway, in Liver (PMID 29738667)
- the compound results in increased positive regulation of intracellular estrogen receptor signaling pathway, in Tail, Somites (PMID 29738667)
- the compound results in increased positive regulation of intracellular estrogen receptor signaling pathway, in Torso, Muscles (PMID 29738667)
- ESR1 protein promotes the reaction [the compound results in increased positive regulation of intracellular estrogen receptor signaling pathway], in Fetal Heart (PMID 29738667)
- ESR1 protein promotes the reaction [the compound results in increased positive regulation of intracellular estrogen receptor signaling pathway], in Liver (PMID 29738667)
- ESR1 protein promotes the reaction [the compound results in increased positive regulation of intracellular estrogen receptor signaling pathway], in Torso, Muscles (PMID 29738667)

Compound: 4-methyl-2,4-bis(4-hydroxyphenyl)pent-1-ene (MeSH C504750)
